(9Z)-hexadecenoyl-CoA + H2O = (9Z)-hexadecenoate + CoA + H(+)
Rhea reaction RHEA:40131

Left side:
- (9Z)-hexadecenoyl-CoA [palmitoleoyl-CoA(4−)]: CHEBI:61540; formula C37H60N7O17P3S, charge -4; SMILES CCCCCC/C=C\CCCCCCCC(=O)SCCNC(=O)CCNC(=O)[C@H](O)C(C)(C)COP(=O)([O-])OP(=O)([O-])OC[C@H]1O[C@@H](n2cnc3c(N)ncnc32)[C@H](O)[C@@H]1OP(=O)([O-])[O-]
- H2O [water]: CHEBI:15377; formula H2O, charge 0; SMILES O
Right side:
- (9Z)-hexadecenoate [palmitoleate]: CHEBI:32372; formula C16H29O2, charge -1; SMILES CCCCCC/C=C\CCCCCCCC(=O)[O-]
- CoA [coenzyme A(4−)]: CHEBI:57287; formula C21H32N7O16P3S, charge -4; SMILES CC(C)(COP(=O)([O-])OP(=O)([O-])OC[C@H]1O[C@@H](n2cnc3c(N)ncnc32)[C@H](O)[C@@H]1OP(=O)([O-])[O-])[C@@H](O)C(=O)NCCC(=O)NCCS
- H(+) [hydron]: CHEBI:15378; formula H, charge 1; SMILES [H+]
Reaction SMILES (left to right): CCCCCC/C=C\CCCCCCCC(=O)SCCNC(=O)CCNC(=O)[C@H](O)C(C)(C)COP(=O)([O-])OP(=O)([O-])OC[C@H]1O[C@@H](N2C=NC3=C2N=CN=C3N)[C@H](O)[C@@H]1OP(=O)([O-])[O-].[H]O[H]>>CCCCCC/C=C\CCCCCCCC(=O)[O-].CC(C)(COP(=O)([O-])OP(=O)([O-])OC[C@H]1O[C@@H](N2C=NC3=C2N=CN=C3N)[C@H](O)[C@@H]1OP(=O)([O-])[O-])[C@@H](O)C(=O)NCCC(=O)NCCS.[H+]
Status: approved, chemically balanced.
Gene Ontology function: GO:0052816 long-chain fatty acyl-CoA hydrolase activity
Cross-references: MetaCyc RXN-10662
Specific form of: a long-chain fatty acyl-CoA + H2O = a long-chain fatty acid + CoA + H(+) (RHEA:67680)

Enzymes curated in Swiss-Prot (16 proteins, 6 organisms):
- Arabidopsis thaliana (Mouse-ear cress): ACH2, Acyl-CoA hydrolase 2 (F4HU51; physiological direction left-to-right; experimental; PMID:14660652)
- Escherichia coli (strain K12): tesA, Thioesterase 1/protease 1/lysophospholipase L1 (P0ADA1; physiological direction left-to-right; experimental; PMID:4554913)
- Homo sapiens (Human): ACOT8, Acyl-coenzyme A thioesterase 8 (O14734; physiological direction left-to-right; by similarity); ACOT2, Acyl-coenzyme A thioesterase 2, mitochondrial (P49753; physiological direction left-to-right; experimental; PMID:16940157); ACOT1, Acyl-coenzyme A thioesterase 1 (Q86TX2; physiological direction left-to-right; experimental; PMID:16940157); THEM5, Acyl-coenzyme A thioesterase THEM5 (Q8N1Q8; physiological direction left-to-right; experimental; PMID:22586271)
- Mus musculus (Mouse): Acot1, Acyl-coenzyme A thioesterase 1 (O55137; physiological direction left-to-right; experimental; PMID:11694534); Acot8, Acyl-coenzyme A thioesterase 8 (P58137; physiological direction left-to-right; experimental; PMID:11673457); Acot5, Acyl-coenzyme A thioesterase 5 (Q6Q2Z6; physiological direction left-to-right; experimental; PMID:15007068); Them5, Acyl-coenzyme A thioesterase THEM5 (Q9CQJ0; physiological direction left-to-right; by similarity); Acot3, Acyl-coenzyme A thioesterase 3 (Q9QYR7; physiological direction left-to-right; experimental; PMID:15007068); Acot2, Acyl-coenzyme A thioesterase 2, mitochondrial (Q9QYR9; physiological direction left-to-right; by similarity)
- Escherichia coli O6:H1 (strain CFT073 / ATCC 700928 / UPEC): tesA, Thioesterase 1/protease 1/lysophospholipase L1 (P0ADA2; physiological direction left-to-right; by similarity)
- Rattus norvegicus (Rat): Acot2, Acyl-coenzyme A thioesterase 2, mitochondrial (O55171; physiological direction left-to-right; by similarity); Acot1, Acyl-coenzyme A thioesterase 1 (O88267; physiological direction left-to-right; by similarity); Acot8, Acyl-coenzyme A thioesterase 8 (Q8VHK0; physiological direction left-to-right; by similarity)

Literature: PMID:16940157, PMID:4554913, PMID:15007068, PMID:22586271, PMID:11673457
